Pathway: riboflavin biosynthesis
Organism: Vibrio campbellii (strain ATCC BAA-1116)

Class: Cofactor biosynthesis

Sub-pathway: riboflavin from 2-hydroxy-3-oxobutyl phosphate and 5-amino-6-(D-ribitylamino)uracil
Step 1 of 2: 6,7-dimethyl-8-ribityllumazine synthase, gene ribH (VIBHAR_01169), UniProt A7MWU0, EC 2.5.1.78
  (2S)-2-hydroxy-3-oxobutyl phosphate + 5-amino-6-(D-ribitylamino)uracil = 6,7-dimethyl-8-(1-D-ribityl)lumazine + phosphate + 2 H2O + H(+) [RHEA:26152]
  Evidence for the pathway: by sequence model
